Caption: Schematic representation of the relationship between nuclear and mitochondrial damage responses via ATM signaling pathway.
Paper: ATM-mediated mitochondrial damage response triggered by nuclear DNA damage in normal human lung fibroblasts. Tsutomu Shimura, et al. Cell Cycle. 2017;16(24):2345-2354. PMC5788412, F7
Pathway figure: Schematic representation of the relationship between nuclear and mitochondrial damage responses via ATM signaling pathway
